EC 2.7.1.1: hexokinase (BRENDA) (part 16 of 17)
Reaction: ATP + D-hexose = ADP + D-hexose 6-phosphate

Protein in Lithobates catesbeianus: bullfrog, hexokinase I [Liu 1983]
Substrates and products in Lithobates catesbeianus: ATP + 2-deoxy-D-glucose -> ADP + 2-deoxy-D-glucose 6-phosphate [Liu 1983]; D-fructose + ATP -> ADP + D-fructose 6-phosphate [Liu 1983]; D-glucose + ATP -> ADP + D-glucose 6-phosphate [Liu 1983]; D-mannose + ATP -> ADP + D-mannose 6-phosphate [Liu 1983]; not: D-galactose [Liu 1983]
Cofactors in Lithobates catesbeianus: AMP (much less stimulation than by cAMP) [Liu 1983]; ATP [Liu 1983]; cAMP (stimulates, 0.2-0.8 mM: 2fold) [Liu 1983]
Inhibitors (-) in Lithobates catesbeianus: D-glucose 6-phosphate (marked inhibition of particulate hexokinase I activity) [Liu 1983]; GSSG (product inhibition) [Liu 1983]; not inhibited by 2-deoxy-D-glucose 6-phosphate [Liu 1983]
KM in Lithobates catesbeianus: 0.14 mM for D-glucose [Liu 1983]; 3.6 mM for 2-deoxy-D-glucose [Liu 1983]
Localisation in Lithobates catesbeianus: particle-bound (73% of the activity in retinas is associated with the particulate fraction and 27% with the soluble fraction) [Liu 1983]; soluble (73% of the activity in retinas is associated with the particulate fraction and 27% with the soluble fraction) [Liu 1983]
Source tissue in Lithobates catesbeianus: retina [Liu 1983]

Protein in Lysinibacillus sphaericus: glck (A0SZU9) [Han 2007]
Substrates and products in Lysinibacillus sphaericus: ATP + D-fructose -> ? [Han 2007]; ATP + D-glucose -> ADP + D-glucose 6-phosphate [Han 2007]; ATP + D-mannose -> ? [Han 2007]
KM in Lysinibacillus sphaericus: 0.31 mM for D-glucose [Han 2007]; 0.52 mM for ATP [Han 2007]
Specific activity in Lysinibacillus sphaericus: 0.786 µmol/min/mg (substrate: D-fructose) [Han 2007]; 0.941 µmol/min/mg (substrate: D-mannose) [Han 2007]; 1.95 µmol/min/mg (substrate: D-glucose) [Han 2007]
Source tissue in Lysinibacillus sphaericus: cell culture (glucokinase is continuously expressed during the all growth stages, and the peak value for glucokinase activity occurrs in the stationary growth phase before spores form) [Han 2007]
Subunits in Lysinibacillus sphaericus: x * 33000, SDS-PAGE [Han 2007]
Molecular weight in Lysinibacillus sphaericus: 33000 Da (x * 33000, SDS-PAGE) [Han 2007]
pH optimum in Lysinibacillus sphaericus: 8.5 [Han 2007]
Temperature optimum in Lysinibacillus sphaericus: 30 °C [Han 2007]
Cloning in Lysinibacillus sphaericus: expression in Escherichia coli [Han 2007]
Names used in Lysinibacillus sphaericus: 6-phosphate glucose kinase [Han 2007]; GlcK [Han 2007]

Protein in Schwanniomyces occidentalis: starch-utilizing yeast, strain CBS819, i.e. ATCC2322, 2 isoenzymes: hexokinase and glucokinase [Rose 1995]
Substrates and products in Schwanniomyces occidentalis: D-fructose + ATP -> ADP + D-fructose 6-phosphate (hexokinase, but not glucokinase) [Rose 1995]; D-glucose + ATP -> ADP + D-glucose 6-phosphate (hexokinase and glucokinase) [Rose 1995]
Cofactors in Schwanniomyces occidentalis: ATP [Rose 1995]
KM in Schwanniomyces occidentalis: 0.98 mM for D-glucose (hexokinase) [Rose 1995]; 9.3 mM for D-fructose (hexokinase) [Rose 1995]
Specific activity in Schwanniomyces occidentalis: 0.008 µmol/min/mg (D-fructose as substrate, hxk mutant) [Rose 1995]; 0.076 µmol/min/mg (D-glucose as substrate, hxk mutant) [Rose 1995]; 0.151 µmol/min/mg (D-glucose as substrate, wild type hexokinase) [Rose 1995]; 0.197 µmol/min/mg (D-fructose as substrate, wild type hexokinase) [Rose 1995]
Variants in Schwanniomyces occidentalis: deletion mutant is unable to grow on fructose as the sole carbon source, but still grows on glucose, deletion mutants prevent glucose repression of invertase and maltase [Rose 1995]
Subunits in Schwanniomyces occidentalis: x * 53400, calculated from the DNA sequence [Rose 1995]
Molecular weight in Schwanniomyces occidentalis: 53400 Da (x * 53400, calculated from the DNA sequence) [Rose 1995]
pH stability in Schwanniomyces occidentalis: hexokinase is extremely unstable at its isoelectric point [Rose 1995]
Cloning in Schwanniomyces occidentalis: hexokinase gene is cloned by cross hybridization with a probe from the Saccharomyces cerevisiae HXK2 gene and characterized, DNA is sequenced [Rose 1995]
Purification in Schwanniomyces occidentalis: hexokinase and glucokinase [Rose 1995]

Protein in Oryza sativa Japonica Group: HXK7 (Q1WM16) [Kim 2016]; HXK6 (Q8LQ68) [He 2019]; HXK7 (Q1WM16) (cv. Hwayoung) [Wang 2017b]
Function in Oryza sativa Japonica Group: physiological function hexokinase-7 enhances the glucose-dependent repression of rice alpha-amylase gene RAmy3D in the mesophyll protoplasts of maize, but its catalytically inactive mutant alleles do not. The expression of hexokinase-7, but not its catalytically inactive alleles, complements the Arabidopsis thaliana glucose insensitive gin2-1 mutant, thereby resulting in wild type characteristics of glucose-dependent repression, seedling development, and plant growth. Hexokinase-7-mediated glucose-dependent repression is abolished in the O2-deficient mesophyll protoplasts of maize. Hexokinase-7 functions in sugar signaling via a glycolysis-dependent manner under normal conditions, but its signaling role is suppressed when O2 is deficient. The germination of two hexokinase-7 null OsHXK7 mutants is affected by O2 deficiency, but overexpression enhances germination in rice [Kim 2016]
Variants in Oryza sativa Japonica Group: G76D (catalytic activity of the mutant enzyme is abolished) [Wang 2017b]; S148A (catalytic activity of the mutant enzyme is reduced by 20% as compared to wild-type enzyme) [Wang 2017b]; W256A (the catalytic activity of the mutant enzyme is not affected) [Wang 2017b]
Crystal structure in Oryza sativa Japonica Group: sitting-drop vapour-diffusion method at 4°C. Structures of four different forms of OsHXK6 are presented in both open and closed state conformation [He 2019]
Cloning in Oryza sativa Japonica Group: expression in Escherichia coli BL21 (DE3) [He 2019]; expression in Escherichia coli [Wang 2017b]
Names used in Oryza sativa Japonica Group: hexokinase-7 [Kim 2016]; HXK7 [Kim 2016]; hexokinase 6 [He 2019]; OsHXK6 [He 2019]; OsHXK7 [Wang 2017b]

Protein in Gallus gallus: studied in [Berradi 2005, Polakof 2009b]
Substrates and products in Gallus gallus: ATP + D-glucose -> ADP + D-glucose 6-phosphate [Polakof 2009b]
Cofactors in Gallus gallus: ATP [Polakof 2009b]
Metals and ions in Gallus gallus: K+ (increases the activity of glucokinase) [Polakof 2009b]
Inhibitors (-) in Gallus gallus: glucokinase regulatory protein (inhibits competitively GCK activity with D-glucose, inhibition of glucokinase activity by glucokinase regulatory protein in vivo is enhanced by fructose 6-phosphate or sorbitol 6-phosphate) [Polakof 2009b]; not inhibited by D-glucose 6-phosphate [Polakof 2009b]
Source tissue in Gallus gallus: liver (liver enzyme is active) [Berradi 2005]; pancreas (glucokinase gene and protein detected) [Berradi 2005]; liver [Polakof 2009b]
Names used in Gallus gallus: GCK [Polakof 2009b]; glucokinase [Polakof 2009b]

Protein in Clonorchis sinensis: studied in [Chen 2015]
Substrates and products in Clonorchis sinensis: ATP + D-fructose -> ADP + D-fructose 6-phosphate (product: 16.6% of the activity with ATP) [Chen 2015]; ATP + D-glucose -> ADP + D-glucose 6-phosphate [Chen 2015]; ATP + D-mannose -> ADP + D-mannose 6-phosphate (product: 97% of the activity with ATP) [Chen 2015]; CTP + D-glucose -> CDP + D-glucose 6-phosphate (product: 18% of the activity with ATP) [Chen 2015]; GTP + D-glucose -> GDP + D-glucose 6-phosphate (product: 14% of the activity with ATP) [Chen 2015]; ITP + D-glucose -> IDP + D-glucose 6-phosphate (product: 35% of the activity with ATP) [Chen 2015]; TTP + D-glucose -> TDP + D-glucose 6-phosphate (product: 21% of the activity with ATP) [Chen 2015]; UTP + D-glucose -> UDP + D-glucose 6-phosphate (product: 13% of the activity with ATP) [Chen 2015]
Source tissue in Clonorchis sinensis: hexokinase is distributed in the worm extensively as well as in liver tissue and serum from Clonorchis sinensis infected rats [Chen 2015]
Application in Clonorchis sinensis: medicine (hexokinase is distributed in the worm extensively as well as in liver tissue and serum from infected rats. High-level specific IgG1 and IgG2a are induced in rats by immunization with recombinant enzyme. The enzymatic activity of hexokinase is suppressed by the antibodies in vitro, and the survival of Clonorchis sinensis is inhibited by the antibodies in vivo and in vitro) [Chen 2015]

Protein in Felis catus: studied in [Hiskett 2009]
Substrates and products in Felis catus: ATP + D-glucose -> ADP + D-glucose 6-phosphate [Hiskett 2009]
Cofactors in Felis catus: ATP [Hiskett 2009]
Inhibitors (-) in Felis catus: glucokinase regulatory protein (binds glucokinase in the nucleus and inhibits its activity) [Hiskett 2009]; not inhibited by D-glucose-6-phosphate [Hiskett 2009]
Function in Felis catus: physiological function (glucokinase acts as a hepatic glucose sensor that permits hepatic metabolism to respond appropriately to changes in plasma glucose concentrations) [Hiskett 2009]
Localisation in Felis catus: cytosol (glucokinase becomes active when it is released from glucokinase regulatory protein and translocates to the cytosol) [Hiskett 2009]
Source tissue in Felis catus: liver [Hiskett 2009]
Names used in Felis catus: glucokinase [Hiskett 2009]; HK4 [Hiskett 2009]

Protein in Botrytis cinerea: hxk (A1Z0M7) [Rui 2007]
Natural substrates and products in Botrytis cinerea: hexokinase, Hxk1, but not the glucokinase, Glk1, is required for normal growth and sugar metabolism, and for pathogenicity on fruits [Rui 2007]
Substrates and products in Botrytis cinerea: ATP + D-fructose -> ADP + D-fructose 6-phosphate [Rui 2007]; ATP + D-glucose -> ADP + D-glucose 6-phosphate [Rui 2007]
Inhibitors (-) in Botrytis cinerea: trehalose 6-phosphate [Rui 2007]
KM in Botrytis cinerea: 0.132 mM for D-glucose [Rui 2007]; 0.7 mM for D-fructose [Rui 2007]
Cloning in Botrytis cinerea: expression in Saccharomyces cerevisiae [Rui 2007]
Names used in Botrytis cinerea: Hxk1 [Rui 2007]

Protein in Carassius auratus / Cyprinus carpio: studied in [Polakof 2009b]
Substrates and products in Carassius auratus / Cyprinus carpio: ATP + D-glucose -> ADP + D-glucose 6-phosphate [Polakof 2009b]
Cofactors in Carassius auratus / Cyprinus carpio: ATP [Polakof 2009b]
Metals and ions in Carassius auratus / Cyprinus carpio: K+ (increases the activity of glucokinase) [Polakof 2009b]
Inhibitors (-) in Carassius auratus / Cyprinus carpio: glucokinase regulatory protein (inhibits competitively GCK activity with D-glucose, inhibition of glucokinase activity by glucokinase regulatory protein in vivo is enhanced by fructose 6-phosphate or sorbitol 6-phosphate) [Polakof 2009b]; not inhibited by D-glucose 6-phosphate [Polakof 2009b]
Source tissue in Carassius auratus / Cyprinus carpio: liver [Polakof 2009b]
Names used in Carassius auratus / Cyprinus carpio: GCK [Polakof 2009b]; glucokinase [Polakof 2009b]

Protein in Drosophila melanogaster Samarkand: Samarkand, adult [Lee 1982, Moser 1980]
Substrates and products in Drosophila melanogaster Samarkand: ATP + 2-deoxy-D-glucose -> ADP + 2-deoxy-D-glucose 6-phosphate (Hex A: 93% of the activity with glucose, Hex B: 51% of the activity with glucose, Hex C: 48% of the activity with glucose) [Lee 1982, Moser 1980]; D-fructose + ATP -> ADP + D-fructose 6-phosphate (Hex A: 50% of the activity with glucose, Hex B: 41% of the activity with glucose, Hex C: 134% of the activity with glucose) [Lee 1982, Moser 1980]; D-glucosamine + ATP -> ADP + D-glucosamine 6-phosphate (Hex A: 19% of the activity with glucose, Hex C: 44% of the activity with glucose, not Hex B) [Lee 1982]; D-glucose + ATP -> ADP + D-glucose 6-phosphate (the binding of glucose does not depend on ATP, and vice versa) [Lee 1982]; D-mannose + ATP -> ADP + D-mannose 6-phosphate (Hex A: 100% of the activity with glucose, Hex B: 98% of the activity with glucose, Hex C: 44% of the activity with glucose) [Lee 1982, Moser 1980]; D-fructose + ATP -> ADP + D-fructose 6-phosphate (50% of the activity with glucose) [Moser 1980]; D-glucose + ATP -> ADP + D-glucose 6-phosphate [Moser 1980]

Protein in Urocitellus undulatus: studied in [Khu 2014]
Substrates and products in Urocitellus undulatus: ATP + D-glucose -> ADP + D-glucose 6-phosphate [Khu 2014]
KM in Urocitellus undulatus: 2-3 mM for D-glucose (enzyme from active animals, S0.5 value, Hill coefficient 1.16, pH 7.8, 2°C) [Khu 2014]; 6.23 mM for D-glucose (enzyme from active animals, S0.5 value, Hill coefficient 1.7, pH 7.8, 25°C) [Khu 2014]; 9 mM for D-glucose (enzyme from hibernating animals, S0.5 value, Hill coefficient 1.6, pH 7.8, 25°C) [Khu 2014]; 45 mM for D-glucose (enzyme from hibernating animals, S0.5 value, Hill coefficient 1.2, pH 7.8, 2°C) [Khu 2014]
Function in Urocitellus undulatus: physiological function (entrance of ground squirrels into hibernation from their active state is accompanied by a sharp decrease in blood glucose level (from 14 to 2.9 mM) and with a 7fold decrease of glucokinase activity in the liver cytoplasm. The dependence of glucokinase activity upon glucose concentration for the enzyme from active ground squirrel liver shows a pronounced sigmoid character (Hill coefficient, h = 1.70 and S0.5 = 6.23 mM). On decreasing the temperature to 2°C (simulation of hibernation conditions), this dependency becomes almost hyperbolic (h = 1.16) and glucokinase affinity for substrate is reduced (S0.5 = 23 mM). These parameters for hibernating ground squirrels (body temperature 5°C) at 25°C are practically equal to the corresponding values obtained for glucokinase from the liver of active animals) [Khu 2014]
Source tissue in Urocitellus undulatus: liver [Khu 2014]

Protein in Fusarium graminearum: I1RAH1, FGRAMPH1_01T11851 (I1RGY2) (I1RAH1: i.e. Fusarium graminearum; FGRAMPH1_01T11851 (I1RGY2): i.e. Fusarium graminearum) [Zhang 2016]
Function in Fusarium graminearum: malfunction (DELTAFgHXK1 leads to inhibited vegetative growth and conidiation. DELTAFgHXK1 mutants lose virulence on wheat head and corn stigma. They show no change in sexual reproduction) [Zhang 2016]; metabolism (hexokinase is a rate-limiting enzyme in deoxynivalenol biosynthesis and plays a critical role in fungal development) [Zhang 2016]; metabolism (hexokinase is a rate-limiting enzyme in deoxynivalenol biosynthesis and plays a critical role in fungal development. FgHXK1 is involved in conidiation and germination) [Zhang 2016]
Expression in Fusarium graminearum: up-regulated (the expression level of hexokinase genes and the production of pyruvate, which is the precursor of deoxynivalenol, are up-regulated in the carbendazim-resistant strain) [Zhang 2016]
Names used in Fusarium graminearum: FgHXK1 [Zhang 2016]; FgHXK2 [Zhang 2016]

Protein in Trypanosoma congolense: studied in [Nwagwu 1987]
Natural substrates and products in Trypanosoma congolense: D-glucose + ATP -> D-glucose 6-phosphate + ADP (glycolytic enzyme) [Nwagwu 1987]
Substrates and products in Trypanosoma congolense: D-glucose + ATP -> ADP + D-glucose 6-phosphate [Nwagwu 1987]
Cofactors in Trypanosoma congolense: ATP [Nwagwu 1987]
Localisation in Trypanosoma congolense: glycosome (membrane-delimited organelle) [Nwagwu 1987]
Source tissue in Trypanosoma congolense: trypomastigote (uninfective procyclic forms and haematozoic, animal-infective blood-stream forms of Trypanosoma congolense) [Nwagwu 1987]

Protein in Saccharomyces cerevisiae G-517 / CECT 1317: 3 isoenzymes PI, PII and glucokinase [Herrero 1985]
Natural substrates and products in Saccharomyces cerevisiae G-517 / CECT 1317: hexokinase PI is a constitutive enzyme, hexokinase PII and glucokinase are regulated by the carbon source used [Herrero 1985]
Substrates and products in Saccharomyces cerevisiae G-517 / CECT 1317: D-fructose + ATP -> ADP + D-fructose 6-phosphate (hexokinases PI and PII phosphorylate fructose 2.5 and 1.5times faster than glucose, glucokinase: very low or no activity) [Herrero 1985]; D-glucose + ATP -> ADP + D-glucose 6-phosphate [Herrero 1985]; D-mannose + ATP -> ADP + D-mannose 6-phosphate (glucokinase) [Herrero 1985]; glucokinase: not: fructose, galactose, sorbose, rhamnose, arabinose, mannitol, sorbitol, ribose [Herrero 1985]

Protein in Catharanthus roseus B/TH: identical with Vinca rosea [Yamashita 1988]
Substrates and products in Catharanthus roseus B/TH: CTP + D-glucose -> CDP + D-glucose 6-phosphate (35% of the activity with ATP) [Yamashita 1988]; D-fructose + ATP -> ADP + D-fructose 6-phosphate [Yamashita 1988]; D-glucose + ATP -> ADP + D-glucose 6-phosphate [Yamashita 1988]; GTP + D-glucose -> GDP + D-glucose 6-phosphate (19% of the activity with ATP) [Yamashita 1988]; UTP + D-glucose -> UDP + D-glucose 6-phosphate (23% of the activity with ATP) [Yamashita 1988]

Protein in Toxoplasma gondii RH: HXK (Q969A8) (RH strain) [Saito 2002]
Substrates and products in Toxoplasma gondii RH: not: ADP [Saito 2002]; not: UTP [Saito 2002]; not: diphosphate [Saito 2002]; not: D-galactose [Saito 2002]; not: ITP [Saito 2002]

Protein in Entamoeba histolytica SFL-3: 2 isoenzymes: HXK1 and HXK2 [Kroschewski 2000]
Natural substrates and products in Entamoeba histolytica SFL-3: D-glucose + ATP -> D-glucose 6-phosphate + ADP (initial enzyme of glycolysis) [Kroschewski 2000]
Substrates and products in Entamoeba histolytica SFL-3: D-glucose + ATP -> ADP + D-glucose 6-phosphate (good substrate) [Kroschewski 2000]; D-mannose + ATP -> ADP + D-mannose 6-phosphate (HXK1: good substrate, HXK2: much lower phosphorylation rate than of HXK1) [Kroschewski 2000]; not: fructose [Kroschewski 2000]; not: D-galactose [Kroschewski 2000]

Protein in Thermus caldophilus GK24: HK (Q5RLG0) [Bae 2005]
Substrates and products in Thermus caldophilus GK24: ATP + 2-deoxy-D-glucose -> ADP + 2-deoxy-D-glucose 6-phosphate (42% of the activity with D-glucose) [Bae 2005]; ATP + D-allose -> ADP + D-allose 6-phosphate (58% of the activity with D-glucose) [Bae 2005]; ATP + D-glucosamine -> ADP + D-glucosamine 6-phosphate (67% of the activity with D-glucose) [Bae 2005]; ATP + D-glucose -> ADP + D-glucose 6-phosphate (best substrate) [Bae 2005]; no activity with D-galactose and N-acetylglucosamine, enzyme shows broad substrate specificity, specificity probably depends on the interaction energy occurring by the positional proximity of sugars bound in the active site [Bae 2005]

Protein in Sulfurisphaera tokodaii 7: ST2354 (Q96Y14) [Nishimasu 2006, Nishimasu 2007]
Natural substrates and products in Sulfurisphaera tokodaii 7: ATP + D-glucose -> ADP + D-glucose 6-phosphate (in Sulfolobus tokodaii this is the sole enzyme responsible for the phosphorylation of glucose in vivo) [Nishimasu 2006]
Substrates and products in Sulfurisphaera tokodaii 7: ATP + 2-deoxy-D-glucose -> ADP + 2-deoxy-D-glucose 6-phosphate [Nishimasu 2006]; ATP + D-glucose -> ADP + D-glucose 6-phosphate [Nishimasu 2006]; ITP + D-glucose -> IDP + D-glucose 6-phosphate (64% of the activity with ATP) [Nishimasu 2006]; galactose is phosphorylated at rates of 0.8 and 0.08 U/mg at concentrations of 1 and 10 mM, respectively. Ribose, xylose, N-acetylmannosamine, glucose-1-phosphate, and fructose-6-phosphate (10 mM) are not phosphorylated by the enzyme [Nishimasu 2006]

Protein in Capsicum chacoense: recombinant [Claeyssen 2007]
Substrates and products in Capsicum chacoense: ATP + D-glucose -> ADP + D-glucose 6-phosphate [Claeyssen 2007]
Inhibitors (-) in Capsicum chacoense: ADP (0.1 mM, 60% inhibition) [Claeyssen 2007]; no inhibition by D-glucose 6-phosphate and D-trehalose 6-phosphate [Claeyssen 2007]
Source tissue in Capsicum chacoense: germ [Claeyssen 2007]
Names used in Capsicum chacoense: ScHK2 [Claeyssen 2007]

Protein in Spinacia oleracea: HXK1 (Q9SEK3) [Damari-Weissler 2007]
Localisation in Spinacia oleracea: chloroplast (outer membrane of plastid) [Damari-Weissler 2007]; mitochondrion [Damari-Weissler 2007]
Cloning in Spinacia oleracea: expression of SoHXK1::GFP fusion protein in tobacco and Arabidopsis [Damari-Weissler 2007]
Names used in Spinacia oleracea: hexokinase-1 [Damari-Weissler 2007]; SoHXK1 [Damari-Weissler 2007]

Protein in Aspergillus nidulans: studied in [Bernardo 2007]
Localisation in Aspergillus nidulans: mitochondrion (the majority of the green fluorescent protein tagged HxkC appears to be associated with mitochondria both in cells grown in medium containing glucose as a carbon source and cells subjected to carbon starvation) [Bernardo 2007]; nucleus (the green fluorescent protein tagged HxkD is localized to the nucleus in cells grown in medium containing glucose, lactose or glycerol as carbon sources and when transferred to media lacking a carbon source) [Bernardo 2007]
Names used in Aspergillus nidulans: hxkC [Bernardo 2007]; hxkD [Bernardo 2007]; xprF (formerly) [Bernardo 2007]

Protein in Cryptosporidium parvum Iowa II: cgd6_3800 (Q5CWT5) [Yu 2014]
Substrates and products in Cryptosporidium parvum Iowa II: ATP + D-fructose -> ADP + D-fructose 6-phosphate (product: 8.6% of the activity with ATP) [Yu 2014]; ATP + D-glucose -> ADP + D-glucose 6-phosphate (ATP is the preferred nucleside triphosphate) [Yu 2014]; ATP + D-mannose -> ADP + D-mannose 6-phosphate (product: 52% of the activity with ATP) [Yu 2014]; CTP + D-glucose -> CDP + D-glucose 6-phosphate [Yu 2014]; no substrates: D-galactose, sorbose. TTP, UTP, CTP and GTP show 6.5%-17.1% of the activity with ATP [Yu 2014]

Protein in Rhinella marina: studied in [Vandercammen 1991]
Substrates and products in Rhinella marina: D-glucose + ATP -> ADP + D-glucose 6-phosphate [Vandercammen 1991]
Cofactors in Rhinella marina: ATP [Vandercammen 1991]
Inhibitors (-) in Rhinella marina: palmitoyl-CoA (inhibition of enzymes from rat liver, pig liver, Buffo marinus, no inhibition: rat brain, bovine heart, yeast) [Vandercammen 1991]; Regulatory protein (inhibition of enzymes from rat liver, pig liver, Buffo marinus, no inhibition: rat brain, bovine heart, yeast) [Vandercammen 1991]

Protein in Pisum sativum: studied in [Claeyssen 2007]
Substrates and products in Pisum sativum: ATP + D-glucose -> ADP + D-glucose 6-phosphate [Claeyssen 2007]
Inhibitors (-) in Pisum sativum: ADP (1 mM, 50% inhibition; about 50% inhibition at 1 mM) [Claeyssen 2007]; D-glucose 6-phosphate has no effect on the enzyme from seed [Claeyssen 2007]
Source tissue in Pisum sativum: seed [Claeyssen 2007]

Protein in Solanum lycopersicum: studied in [Claeyssen 2007, Gharbi 2007]
Inhibitors (-) in Solanum lycopersicum: ADP (5 mM, about 50% inhibition) [Claeyssen 2007]; D-glucose 6-phosphate [Claeyssen 2007]; mannoheptulose [Claeyssen 2007]
Source tissue in Solanum lycopersicum: root (no increase of activity during hypoxia) [Gharbi 2007]

Protein in Triticum aestivum: studied in [Claeyssen 2007]
Substrates and products in Triticum aestivum: ATP + D-glucose -> ADP + D-glucose 6-phosphate [Claeyssen 2007]
Inhibitors (-) in Triticum aestivum: ADP [Claeyssen 2007]
Ki in Triticum aestivum: 1 mM for ADP [Claeyssen 2007]
Source tissue in Triticum aestivum: germ [Claeyssen 2007]

Protein in Moniliella megachiliensis: and strain 124A [Sawada 2009]
Specific activity in Moniliella megachiliensis: 5.1 µmol/min/mg [Sawada 2009]
Function in Moniliella megachiliensis: physiological function (part of pentose phosphate pathway) [Sawada 2009]
Application in Moniliella megachiliensis: industry (production of abundant intermediates for industrially erythritol production) [Sawada 2009]
Names used in Moniliella megachiliensis: hexokinase [Sawada 2009]

Protein in Branchiostoma japonicum: V5KAK3 [Li 2014]
Function in Branchiostoma japonicum: physiological function (Branchiostoma japonicum hexokinase is the archetype of vertebrate hexokinases IV, i.e. glucokinases. Recombinant enzyme shows functional enzyme activity resembling vertebrate hexokinases I, II, III and IV. Glucokinase activity in the hepatic caecum is markedly reduced by fasting,whereas it is considerably increased by feeding. The enzyme represents the archetype of glucokinases, from which vertebrate hexokinase gene family has evolved by gene duplication, and the hepatic caecum plays a role in the control of glucose homeostasis in amphioxus) [Li 2014]
Source tissue in Branchiostoma japonicum: hepatic cecum (most abundant expression in hepatic cecum, testis and ovary) [Li 2014]; ovary (most abundant expression in hepatic cecum, testis and ovary) [Li 2014]; testis (most abundant expression in hepatic cecum, testis and ovary) [Li 2014]

Protein in Rhipicephalus microplus: studied in [Fraga 2013]
Inhibitors (-) in Rhipicephalus microplus: polyphosphate P3 (up to 90% inhibition) [Fraga 2013]; polyphosphate P5 (up to 90% inhibition) [Fraga 2013]
Localisation in Rhipicephalus microplus: mitochondrion (the mitochondrial membrane exopolyphosphatase activity is stimulated by the hexokinase reaction product, glucose-6-phosphate. Polyphosphates increase hydrogen peroxide generation in mitochondria in a situation where mitochondrial hexokinase is also active) [Fraga 2013]
Source tissue in Rhipicephalus microplus: embryo (the superoxide dismutase, catalase and glutathione reductase activities are higher during embryo cellularization, at the end of embryogenesis and during embryo segmentation, respectively. All of the enzymes are stimulated by polyphosphate P3, which is inhibitory to hexokinase) [Fraga 2013]

References:
[Lee 1982] Lee, C.Y. Hexokinases from Drosophila melanogaster (1982), Methods Enzymol., 90, 16-21.
[Nwagwu 1987] Nwagwu, M.; Hirumi, H. Trypanosoma (Nannomonas) congolense: properties of hexokinase and phosphofructokinase from cultured procyclic trypomastigotes and bloodstream forms (1987), Acta Trop., 44, 283-292.
[Liu 1983] Liu, S.S.; Witkovsky, P.; Yang, C.Y. Retinal hexokinase: kinetic properties and the effect of cyclic 3,5-adenosine monophosphate (1983), J. Neurochem., 41, 1694-1701.
[Vandercammen 1991] Vandercammen, A.; Van Schaftingen, E. Competitive inhibition of liver glucokinase by its regulatory protein (1991), Eur. J. Biochem., 200, 545-551.
[Herrero 1985] Herrero, R.F.P.; Moreno, F. Inhibition and inactivation of glucose-phosphorylating enzymes from Saccharomyces cerevisiae by D-xylose (1985), J. Gen. Microbiol., 131, 2705-2709.
[Moser 1980] Moser, D.; Johnson, L.; Lee, C.Y. Multiple forms of Drosophila hexokinase. Purification, biochemical and immunological characterization (1980), J. Biol. Chem., 255, 4673-4679.
[Yamashita 1988] Yamashita, Y.; Ashihara, H. Characterization of hexokinase and fructokinase from suspension-cultured Catharanthus roseus cells (1988), Z. Naturforsch. C, 43, 827-834.
[Rose 1995] Rose, M. Molecular and biochemical characterization of the hexokinase from the starch-utilizing yeast Schwanniomyces occidentalis (1995), Curr. Genet., 27, 330-338.
[Saito 2002] Saito, T.; Maeda, T.; Nakazawa, M.; Takeuchi, T.; Nozaki, T.; Asai, T. Characterisation of hexokinase in Toxoplasma gondii tachyzoites (2002), Int. J. Parasitol., 32, 961-967.
[Kroschewski 2000] Kroschewski, H.; Ortner, S.; Steipe, B.; Scheiner, O.; Wiedermann, G.; Duchene, M. Differences in substrate specificity and kinetic properties of the recombinant hexokinases HXK1 and HXK2 from Entamoeba histolytica (2000), Mol. Biochem. Parasitol., 105, 71-80.
[Bae 2005] Bae, J.; Kim, D.; Choi, Y.; Koh, S.; Park, J.E.; Su Kim, J.; Moon, S.H.; Park, B.H.; Park, M.; Song, H.E.; Hong, S.I.; Lee, D.S. A hexokinase with broad sugar specificity from a thermophilic bacterium (2005), Biochem. Biophys. Res. Commun., 334, 754-763.
[Han 2007] Han, B.; Liu, H.; Hu, X.; Cai, Y.; Zheng, D.; Yuan, Z. Molecular characterization of a glucokinase with broad hexose specificity from Bacillus sphaericus strain C3-41 (2007), Appl. Environ. Microbiol., 73, 3581-3586.
[Berradi 2005] Berradi, H.; Taouis, M.; Cassy, S.; Rideau, N. Glucokinase in chicken (Gallus gallus). Partial cDNA cloning, immunodetection and activity determination (2005), Comp. Biochem. Physiol. B, 141, 129-139.
[Nishimasu 2006] Nishimasu, H.; Fushinobu, S.; Shoun, H.; Wakagi, T. Identification and characterization of an ATP-dependent hexokinase with broad substrate specificity from the hyperthermophilic archaeon Sulfolobus tokodaii (2006), J. Bacteriol., 188, 2014-2019.
[Nishimasu 2007] Nishimasu, H.; Fushinobu, S.; Shoun, H.; Wakagi, T. Crystal structures of an ATP-dependent hexokinase with broad substrate specificity from the hyperthermophilic archaeon Sulfolobus tokodaii (2007), J. Biol. Chem., 282, 9923-9931.
[Rui 2007] Rui, O.; Hahn, M. The Botrytis cinerea hexokinase, Hxk1, but not the glucokinase, Glk1, is required for normal growth and sugar metabolism, and for pathogenicity on fruits (2007), Microbiology, 153, 2791-2802.
[Claeyssen 2007] Claeyssen, E.; Rivoal, J. Isozymes of plant hexokinase: occurrence, properties and functions (2007), Phytochemistry, 68, 709-731.
[Gharbi 2007] Gharbi, I.; Ricard, B.; Rolin, D.; Maucourt, M.; Andrieu, M.H.; Bizid, E.; Smiti, S.; Brouquisse, R. Effect of hexokinase activity on tomato root metabolism during prolonged hypoxia (2007), Plant Cell Environ., 30, 508-517.
[Damari-Weissler 2007] Damari-Weissler, H.; Ginzburg, A.; Gidoni, D.; Mett, A.; Krassovskaya, I.; Weber, A.P.; Belausov, E.; Granot, D. Spinach SoHXK1 is a mitochondria-associated hexokinase (2007), Planta, 226, 1053-1058.
[Bernardo 2007] Bernardo, S.M.; Gray, K.A.; Todd, R.B.; Cheetham, B.F.; Katz, M.E. Characterization of regulatory non-catalytic hexokinases in Aspergillus nidulans (2007), Mol. Genet. Genomics, 277, 519-532.
[Sawada 2009] Sawada, K.; Taki, A.; Yamakawa, T.; Seki, M. Key role for transketolase activity in erythritol production by Trichosporonoides megachiliensis SN-G42 (2009), J. Biosci. Bioeng., 108, 385-390.
[Polakof 2009b] Polakof, S.; Miguez, J.M.; Soengas, J.L. A hepatic protein modulates glucokinase activity in fish and avian liver: a comparative study (2009), J. Comp. Physiol. B, 179, 643-652.
[Hiskett 2009] Hiskett, E.K.; Suwitheechon, O.U.; Lindbloom-Hawley, S.; Boyle, D.L.; Schermerhorn, T. Lack of glucokinase regulatory protein expression may contribute to low glucokinase activity in feline liver (2009), Vet. Res. Commun., 33, 227-240.
[Khu 2014] Khu, L.Y.; Storey, K.B.; Rubtsov, A.M.; Goncharova, N.Y. Regulation of glucokinase activity in liver of hibernating ground squirrel Spermophilus undulatus (2014), Biochemistry (Moscow), 79, 727-732.
[Li 2014] Li, M.; Gao, Z.; Wang, Y.; Wang, H.; Zhang, S. Identification, expression and bioactivity of hexokinase in amphioxus: insights into evolution of vertebrate hexokinase genes (2014), Gene, 535, 318-326.
[Fraga 2013] Fraga, A.; Moraes, J.; da Silva, J.R.; Costa, E.P.; Menezes, J.; da Silva Vaz, I.; Logullo, C.; da Fonseca, R.N.; Campos, E. Inorganic polyphosphates regulate hexokinase activity and reactive oxygen species generation in mitochondria of Rhipicephalus (Boophilus) microplus embryo (2013), Int. J. Biol. Sci., 9, 842-852.
[Kim 2016] Kim, H.B.; Cho, J.I.; Ryoo, N.; Shin, D.H.; Park, Y.I.; Hwang, Y.S.; Lee, S.K.; An, G.; Jeon, J.S. Role of rice cytosolic hexokinase OsHXK7 in sugar signaling and metabolism (2016), J. Integr. Plant Biol., 58, 127-135.
[Chen 2015] Chen, T.; Yu, J.; Tang, Z.; Xie, Z.; Lin, Z.; Sun, H.; Wan, S.; Li, X.; Huang, Y.; Yu, X.; Xu, J. Advanced enzymology, expression profile and immune response of Clonorchis sinensis hexokinase show its application potential for prevention and control of clonorchiasis (2015), PLoS Negl. Trop. Dis., 9, e0003641.
[Yu 2014] Yu, Y.; Zhang, H.; Guo, F.; Sun, M.; Zhu, G. A unique hexokinase in Cryptosporidium parvum, an apicomplexan pathogen lacking the Krebs cycle and oxidative phosphorylation (2014), Protist, 165, 701-714.
[He 2019] He, C.; Chen, J.; Wang, H.; Wan, Y.; Zhou, J.; Dan, Z.; Zeng, Y.; Xu, W.; Zhu, Y.; Huang, W.; Yin, L. Crystal structures of rice hexokinase 6 with a series of substrates shed light on its enzymatic mechanism (2019), Biochem. Biophys. Res. Commun., 515, 614-620 .
[Zhang 2016] Zhang, L.; Li, B.; Zhang, Y.; Jia, X.; Zhou, M. Hexokinase plays a critical role in deoxynivalenol (DON) production and fungal development in Fusarium graminearum (2016), Mol. Plant Pathol., 17, 16-28 .
[Wang 2017b] Wang, L.; Dong, Q.; Zhu, Q.; Tang, N.; Jia, S.; Xi, C.; Zhao, H.; Han, S.; Wang, Y. Conformational characteristics of rice hexokinase OsHXK7 as a moonlighting protein involved in sugar signalling and metabolism (2017), Protein J., 36, 249-256 .